Category: Pulmonary Cystic Fibrosis
Organism: Homo sapiens
Source: DisGeNet, disease

Members (7):
- CFTR, DCTN4, SCNN1A, SCNN1B, SCNN1G, TGFB1, TNFRSF1A